MNXR187082: reaction in the MetaNetX namespace

Reaction: Gibberellin A9 (MNXM1364193) + Reduced flavin (MNXM728242) + O2 (MNXM735438) = Flavin (MNXM729101) + 16alpha, 17-epoxy gibberellin A9 (MNXM741718) + H2O (WATER)
Not balanced or not checked.
Compounds:
- Gibberellin A9 (MNXM1364193; keggC:C11863), C19H24O4, charge 0, SMILES C=C1C[C@]23C[C@H]1CC[C@H]2[C@@]12CCC[C@](C)(C(=O)O1)[C@H]2[C@@H]3C(=O)O
- Reduced flavin (MNXM728242; seedM:cpd21035), C12H11N4O2*, charge 0, SMILES [*]N1C2=CC(C)=C(C)C=C2NC2C(=O)NC(=O)N=C21
- O2 (MNXM735438; chebi:15379), O2, charge 0, SMILES O=O
- Flavin (MNXM729101; seedM:cpd11630), C12H9N4O2*, charge 0, SMILES [*]N1C2=CC(C)=C(C)C=C2N=C2C(=O)NC(=O)N=C21
- 16alpha, 17-epoxy gibberellin A9 (MNXM741718; metacycM:CPD-12354), C19H23O5, charge -1, SMILES C[C@@]12CCC[C@@]3(OC1=O)[C@@H]1CC[C@@H]4C[C@]1(CC41CO1)[C@@H](C(=O)[O-])[C@@H]32
- H2O (WATER; mnx:WATER), H2O, charge 0, SMILES [H]O[H]

The same reaction in each source database:
- ModelSEED rxn46799: O2 + Gibberellin A9 + Reduced flavin = H2O + H+ + Flavin + 16alpha, 17-epoxy GA9
